Pathway: glycosylphosphatidylinositol-anchor biosynthesis
Organism: Saccharomyces cerevisiae (strain AWRI1631) (Baker's yeast)

Class: Glycolipid biosynthesis

Member: Phosphatidylinositol N-acetylglucosaminyltransferase GPI3 subunit, gene SPT14, UniProt B5VSZ6, EC 2.4.1.198
  a 1,2-diacyl-sn-glycero-3-phospho-(1D-myo-inositol) + UDP-N-acetyl-alpha-D-glucosamine = a 6-(N-acetyl-alpha-D-glucosaminyl)-1-(1,2-diacyl-sn-glycero-3-phospho)-1D-myo-inositol + UDP + H(+) [RHEA:14789]
  Regulation: Inhibited by Ras, probably via the interaction between RAS2 and ERI1.
  Location: Endoplasmic reticulum membrane; Single-pass membrane protein
  Function: Catalytic subunit in the complex catalyzing the transfer of N-acetylglucosamine from UDP-N-acetylglucosamine to phosphatidylinositol, the first step of GPI biosynthesis.
